1,2-beta-D-Glucuronosyl-D-glucuronate (cpd02668) in ModelSEED biochemistry

formula C12H16O13, charge -2, mass 368.0; SMILES O=C([O-])[C@H]1O[C@@H](O[C@@H]2[C@@H](O)[C@H](O)[C@@H](C(=O)[O-])O[C@H]2O)[C@H](O)[C@@H](O)[C@@H]1O; InChIKey IMNADAQGVSDVMI-CCLDAEICSA-L

Synonyms: (1->2)-beta-D-Glucuronosyl-D-glucuronate; 1,2-beta-D-glucosyluronate-D-glucuronate; 2-(beta-D-glucopyranosyluronate)-D-glucuronate; 2-(beta-D-glucopyranosyluronate)-D-glucuronate dianion; 2-(beta-D-glucuronosyl)-D-glucuronate; 2-O-beta-D-glucopyranuronosyl-beta-D-glucopyranuronate; beta-D-glucopyranuronosyl-(1->2)-beta-D-glucopyranuronate

KEGG C04354; MetaCyc 12-BETA-D-GLUCURONOSYL-D-GLUCURONATE; ChEBI 58230

Formed in:
- H2O + Glycyrrhizin <=> Enoxolone + 1,2-beta-D-Glucuronosyl-D-glucuronate (rxn02755, EC 3.2.1.128)
- H2O + Glycyrrhizin <=> 1,2-beta-D-Glucuronosyl-D-glucuronate + 3-beta-hydroxyglycyrrhetinate (rxn45213, EC 3.2.1.128)
- H2O + glycyrrhizin <=> Enoxolone + 1,2-beta-D-Glucuronosyl-D-glucuronate (rxn49134)